A tailoring enzyme of natural product biosynthesis.

Cofactors: FAD

Reaction 1: dehydrogenation. long-chain acyl-CoA dehydrogenase, is responsible for the formation of the double bond between C3 and C4
  *C(=O)[C](C)CCC[C@]1(C)[C]2[C]3C[C]4C[C@]2(C=CC1=O)C[C@@]4(C)O3 => *C(=O)C(C)=CCC[C@@]1(C)C(=O)C=C[C@@]23CC4CC(O[C@]4(C)C2)C31 [intermediate]
  reaction SMARTS: [#6:1]/[#6@:2](-[#6:22]=[#8:23])-[#6:3]-[#6:4]-[#6:5]-[#6@@:6]1(-[#6@:21]2-[#6@:12]3(-[#6:20]-[#6@:18]4(/[#6:19])-[#6@@:14](-[#6:15]\[#6@@:16]\2-[#8:17]-4)\[#6:13]-3)\[#6:11]=[#6:10]-[#6:8]-1=[#8:9])/[#6:7]>>[#6:1]-[#6:2](-[#6:22]=[#8:23])=[#6:3]-[#6:4]-[#6:5]-[#6@@:6]1(-[#6@:21]2-[#6@:12]3(-[#6:20]-[#6@:18]4(/[#6:19])-[#6@@:14](-[#6:15]\[#6@@:16]\2-[#8:17]-4)\[#6:13]-3)\[#6:11]=[#6:10]-[#6:8]-1=[#8:9])/[#6:7]
  evidence: Knock-out studies; doi:10.1039/C5MB00303B

References: doi:10.1039/C5MB00303B

The enzyme is PtmO4, long-chain acyl-CoA dehydrogenase (MITE MITE0000397; uniprot D8L2U8, genpept ACO31278.1).